A human disease entry

Genes
(EHK1) KRT1 (keratin 1)
(EHK2A/2B) KRT10 (keratin 10)

Pathways
Cornified envelope formation (hsa04382)

Networks
Cornified envelope formation (nt06545)

The disease described above: Bullous congenital ichthyosiform erythroderma (BCIE)
KEGG disease H00691
Also called: Epidermolytic hyperkeratosis (EHK)
Category: Congenital malformation

Bullous congenital ichthyosiform erythroderma (BCIE), also known as epidermolytic hyperkeratosis (EHK), is characterized by erythema and skin blistering of the newborn. The erythema is replaced with thick scaling later. Neonates with BCIE have higher risk of developing severe infection, such as sepsis.

Parent group
Congenital ichthyosis

Subgroups
Annular epidermolytic ichthyosis

Classification
Human diseases in ICD-11 classification > 14 Diseases of the skin > Genetic or developmental disorders affecting the skin > EC20  Genetic disorders of keratinisation
Pathway-based classification of diseases > Cellular processes > nt06545  Cornified envelope formation

Cross-references
ICD-11: EC20.03
MeSH: D017488
OMIM: 113800 620150 620707

References
Ross R et al. Histopathologic characterization of epidermolytic hyperkeratosis: a systematic review of histology from the National Registry for Ichthyosis and Related Skin Disorders. J Am Acad Dermatol 59:86-90 (2008) doi:10.1016/j.jaad.2008.02.031
Siegel DH and Howard R. Molecular advances in genetic skin diseases. Curr Opin Pediatr 14:419-25 (2002) doi:10.1097/00008480-200208000-00011
Lacz NL et al. Epidermolytic hyperkeratosis: a keratin 1 or 10 mutational event. Int J Dermatol 44:1-6 (2005) doi:10.1111/j.1365-4632.2004.02364.x
Rothnagel JA et al. Mutations in the rod domains of keratins 1 and 10 in epidermolytic hyperkeratosis. Science 257:1128-30 (1992) PMID:1380725 [EHK1 EHK2A]
Muller FB et al. A human keratin 10 knockout causes recessive epidermolytic hyperkeratosis. Hum Mol Genet 15:1133-41 (2006) PMID:16505000 [EHK2B]
